MNXR193023: reaction in the MetaNetX namespace

Reaction: 3-(methylamino)-2-oxopropanoate (MNXM1132299) + an aminated amino group donor (MNXM4466) = L-BMAA (MNXM36628) + a deaminated amine donor
Not balanced or not checked.
Compounds:
- 3-(methylamino)-2-oxopropanoate (MNXM1132299; metacycM:CPD-23032), C4H6NO3, charge -1, SMILES CNCC(=O)C(=O)[O-]
- an aminated amino group donor (MNXM4466; metacycM:Aminated-Amine-Donors), H6N*, charge 1, SMILES [H][*]([H])([H])[N+]([H])([H])[H]
- L-BMAA (MNXM36628; chebi:73169), C4H10N2O2, charge 0, SMILES CNC[C@H](N)C(=O)O
- a deaminated amine donor (named as in the source reaction)

The same reaction in each source database:
- MetaCyc RXN-21301: 3-(methylamino)-2-oxopropanoate + an aminated amino group donor => 3-(methylamino)-L-alanine + a deaminated amino group donor
